HOB2 (SGD:S000006321)
Organism: Saccharomyces cerevisiae S288C
Type: Gene Ontology causal activity model

Annotated activities:
- HOB2 has no recorded biological process [GO_REF:0000015]
- HOB2 has no recorded molecular function [GO_REF:0000015]
Other statements:
- HOB2 (active in endoplasmic reticulum-plasma membrane contact site) [PMID 35015055]
- HOB2 (active in mitochondria-associated endoplasmic reticulum membrane contact site) [PMID 35015055]